# PhrR regulon

Organism: Shewanella sp W3-18-1
Source: RegPrecise 3
Regulator type: Transcription factor
Regulation mode: repressor
Size: 12 genes in 2 operons
Method: comparative genomics reconstruction; positions are relative to the first gene's start codon

Regulated operons:
Operon SO3420
  Site: AGTACATCAAGTTAATTTGTGTACA at -70 (score 6.4)
  SO3420 (Sputw3181_1274): cytochrome c, class II
Operon COG3272-phrR-phr-PF10184-PF00106-PF01593-PF07103-PF02353-PF11086-FIG026291-FIG002577
  Sites: TGTACAAAAACTTGATCTTTGTACA at -70 (score 6.8); TATACAAGGAGTCAGATTATGTATA at -18 (score 5.5)
  COG3272 (Sputw3181_1296): COG1683: Uncharacterized conserved protein / COG3272: Hypothetical protein YbgA
  phrR (Sputw3181_1297): Transcriptional regulator, MerR family, associated with photolyase
  phr (Sputw3181_1298): Deoxyribodipyrimidine photolyase (EC 4.1.99.3)
  PF10184 (Sputw3181_1299): Protein of unknown function DUF2358
  PF00106 (Sputw3181_1300): Oxidoreductase, short-chain dehydrogenase/reductase family (EC 1.1.1.-)
  PF01593 (Sputw3181_1301): Flavin containing amine oxidoreductase
  PF07103 (Sputw3181_1302): Protein of unknown function DUF1365
  PF02353 (Sputw3181_1303): S-adenosyl-L-methionine dependent methyltransferase, similar to cyclopropane-fatty-acyl-phospholipid synthase
  PF11086 (Sputw3181_1304): Protein of unknown function DUF2878
  FIG026291 (Sputw3181_1305): FIG026291: Hypothetical periplasmic protein
  FIG002577 (Sputw3181_1306): FIG002577: Putative lipoprotein precursor

Biological process: Light-dependent DNA repair
Effector: Blue light; Adenosylcobalamin
Regulator family: MerR
Regulator locus tag: Sputw3181_1297
Regulog: PhrR - Shewanellaceae
